# PRR3
Organism: Homo sapiens
Identifier: P79522
Protein name: Proline-rich protein 3

Regulation collected from pathway and interaction resources:
ESR1 (Estrogen receptor) regulates transcription of PRR3 [HTRIdb; PMID 18414489]
Binding partners, no direction known: APOBEC3C [HINT, HuRI; PMID 34133714]; ASF1A [HuRI, IntAct; PMID 25416956, 32296183]; HNRNPK [HINT, HuRI, IntAct; PMID 33961781, 25416956, 29892012]; KHDRBS2 [HuRI, IntAct; PMID 25416956, 32296183]; KHDRBS3 [HuRI, IntAct; PMID 32296183]; RBMX [HINT, HuRI, IntAct; PMID 34133714, 25416956, 32296183]; RBMY1F [HuRI, IntAct; PMID 25416956, 31515488, 32296183]; TLE5 [HuRI, InnateDB; PMID 25416956]

Intercellular roles and location: intracellular